Caption: Predicted mechanism underlying changes in l-glutamic acid production by pgk gene amplification. A schematic representation of the simplified metabolic pathway from GA3P to l-glutamic acid. The effect of increased 3-phosphoglycerate concentration on phosphorylation of isocitrate dehydrogenase is indicated.
Paper: Analysis of l-glutamic acid fermentation by using a dynamic metabolic simulation model of Escherichia coli. Yousuke Nishio, et al. BMC Syst Biol. 2013;7:92-92. PMC3851129, F2
Pathway figure: Predicted mechanism underlying changes in l-glutamic acid production by pgk gene amplification
